Relations of Homo sapiens ITPRID2 in Comparative Toxicogenomics Database, through Pathway Commons
Pathway Commons computed the links between genes from records about chemicals. Many just mean that two genes share a chemical or a treatment in the cited papers.

ITPRID2 has its expression controlled by NOG [PMID 27188386].
ITPRID2 has its state changed by AQP7 [PMID 11972053, 32406909]; AQP9 [PMID 11972053, 19341753, 32406909]; AS3MT [PMID 28537708, 32406909]; CTSL [PMID 23968587, 32406909]; GSTO1 [PMID 16930657, 32406909]; PNP [PMID 12928150, 19248796, 32406909]; SLCO1B1 [PMID 16479312, 32406909].
ITPRID2 is affected by 2,3,7,8-tetrachlorodibenzodioxine [PMID 21570461, 22298810, 22574217]; 2-palmitoylglycerol [PMID 37199045]; 5-azacytidine [PMID 20823114]; Arsenic Trioxide [PMID 20458559]; CH-223191 [PMID 28655636]; FR900359 [PMID 37730182]; Vincristine [PMID 23649840]; aflatoxin B1 [PMID 27153756]; all-trans-retinoic acid [PMID 21934132]; aristolochic acid A [PMID 33212167]; arsenite(3-) [PMID 32406909]; benzo[a]pyrene diol epoxide I [PMID 26238291]; bis(2-ethylhexyl) phthalate [PMID 31163220]; bisphenol A [PMID 26063408, 29275510, 34947998]; cadmium atom [PMID 35301059]; caffeine [PMID 35688186]; coumarin [PMID 35688186]; dorsomorphin [PMID 27188386]; geldanamycin [PMID 26705709]; hexadecanoic acid [PMID 28073184]; hydrogen peroxide [PMID 20044591]; ivermectin [PMID 32959892]; lead(0) [PMID 28903495]; leflunomide [PMID 28988120]; menadione [PMID 20044591].
ITPRID2 is affected by mercury dichloride [PMID 27188386]; methylarsonous acid [PMID 23487506]; nickel sulfate [PMID 22714537]; p-chloromercuribenzoic acid [PMID 27188386]; perfluorooctane-1-sulfonic acid [PMID 27153767]; phenylmercury acetate [PMID 26272509, 27188386]; sodium arsenite [PMID 28589171]; sunitinib [PMID 31533062]; thimerosal [PMID 27188386]; torcetrapib [PMID 23228038]; trichostatin A [PMID 24935251, 26272509, 27188386]; urethane [PMID 28818685]; valproic acid [PMID 19136453, 21427059, 23179753, 24383497, 26272509, 27188386 and 2 more]; vorinostat [PMID 27188386]; zoledronic acid [PMID 24714768].
ITPRID2 is in a complex with G3BP1.